5-dehydro-4-deoxyglucarate dehydratase
Rhea reaction RHEA:24608

Enzyme classification: EC 4.2.1.41, 5-dehydro-4-deoxyglucarate dehydratase
Equation: 5-dehydro-4-deoxy-D-glucarate + H(+) = 2,5-dioxopentanoate + CO2 + H2O
Left side:
- 5-dehydro-4-deoxy-D-glucarate [5-dehydro-4-deoxy-D-glucarate(2−)]: CHEBI:42819; formula C6H6O7, charge -2; SMILES O=C([O-])C(=O)C[C@H](O)[C@@H](O)C(=O)[O-]
- H(+) [hydron]: CHEBI:15378; formula H, charge 1; SMILES [H+]
Right side:
- 2,5-dioxopentanoate: CHEBI:58136; formula C5H5O4, charge -1; SMILES O=CCCC(=O)C(=O)[O-]
- CO2 [carbon dioxide]: CHEBI:16526; formula CO2, charge 0; SMILES O=C=O
- H2O [water]: CHEBI:15377; formula H2O, charge 0; SMILES O
Reaction SMILES (left to right): O=C([O-])C(=O)C[C@H](O)[C@@H](O)C(=O)[O-].[H+]>>[H]C(=O)CCC(=O)C(=O)[O-].O=C=O.[H]O[H]
Status: approved, chemically balanced.
Gene Ontology function: GO:0047448 5-dehydro-4-deoxyglucarate dehydratase activity
Cross-references: MetaCyc 4.2.1.41-RXN; KEGG R02279

Enzymes curated in Swiss-Prot (59 proteins, 57 organisms):
- Acinetobacter baylyi (strain ATCC 33305 / BD413 / ADP1): ACIAD0130, Probable 5-dehydro-4-deoxyglucarate dehydratase (Q6FFQ1; experimental; PMID:18364348)
- Acidovorax ebreus (strain TPSY) (Diaphorobacter sp. (strain TPSY)): Dtpsy_1793, Probable 5-dehydro-4-deoxyglucarate dehydratase (B9MJB2; by sequence model)
- Acidovorax sp. (strain JS42): Ajs_1993, Probable 5-dehydro-4-deoxyglucarate dehydratase (A1W7E4; by sequence model)
- Acinetobacter baumannii (strain AB0057): AB57_1185, Probable 5-dehydro-4-deoxyglucarate dehydratase (B7I9K0; by sequence model)
- Acinetobacter baumannii (strain AB307-0294): ABBFA_002443, Probable 5-dehydro-4-deoxyglucarate dehydratase (B7GX14; by sequence model)
- Acinetobacter baumannii (strain ATCC 17978 / DSM 105126 / CIP 53.77 / LMG 1025 / NCDC KC755 / 5377): A1S_1101, Probable 5-dehydro-4-deoxyglucarate dehydratase (A3M3N7; by sequence model)
- Acinetobacter baumannii (strain SDF): ABSDF1408, Probable 5-dehydro-4-deoxyglucarate dehydratase (B0VL04; by sequence model)
- Agrobacterium fabrum (strain C58 / ATCC 33970) (Agrobacterium tumefaciens (strain C58)): Atu3140, Probable 5-dehydro-4-deoxyglucarate dehydratase (Q8UB77; by sequence model)
- Arthrobacter sp. (strain FB24): Arth_0037, Probable 5-dehydro-4-deoxyglucarate dehydratase (A0JQW8; by sequence model)
- Azotobacter vinelandii (strain DJ / ATCC BAA-1303): Avin_05220, Probable 5-dehydro-4-deoxyglucarate dehydratase (C1DJJ0; by sequence model)
- Bacillus licheniformis (strain ATCC 14580 / DSM 13 / JCM 2505 / CCUG 7422 / NBRC 12200 / NCIMB 9375 / NCTC 10341 / NRRL NRS-1264 / Gibson 46): BLi00284, Probable 5-dehydro-4-deoxyglucarate dehydratase (Q65NX1; by sequence model)
- Bacillus subtilis (strain 168): ycbC, Probable 5-dehydro-4-deoxyglucarate dehydratase (P42235; by sequence model)
- Bordetella petrii (strain ATCC BAA-461 / DSM 12804 / CCUG 43448 / CIP 107267 / Se-1111R): Bpet3876, Probable 5-dehydro-4-deoxyglucarate dehydratase (A9I3W2; by sequence model)
- Bradyrhizobium diazoefficiens (strain JCM 10833 / BCRC 13528 / IAM 13628 / NBRC 14792 / USDA 110): blr5871, Probable 5-dehydro-4-deoxyglucarate dehydratase (Q89HW8; by sequence model)
- Bradyrhizobium sp. (strain BTAi1 / ATCC BAA-1182): BBta_6487, Probable 5-dehydro-4-deoxyglucarate dehydratase (A5EQF2; by sequence model)
- Bradyrhizobium sp. (strain ORS 278): BRADO1565, Probable 5-dehydro-4-deoxyglucarate dehydratase (A4YNH1; by sequence model)
- Cereibacter sphaeroides (strain ATCC 17023 / DSM 158 / JCM 6121 / CCUG 31486 / LMG 2827 / NBRC 12203 / NCIMB 8253 / ATH 2.4.1.) (Rhodobacter sphaeroides): RHOS4_36970, Probable 5-dehydro-4-deoxyglucarate dehydratase (Q3IW19; by sequence model)
- Cereibacter sphaeroides (strain ATCC 17029 / ATH 2.4.9) (Rhodobacter sphaeroides): Rsph17029_3393, Probable 5-dehydro-4-deoxyglucarate dehydratase (A3PQ70; by sequence model)
- Cereibacter sphaeroides (strain KD131 / KCTC 12085) (Rhodobacter sphaeroides): RSKD131_3189, Probable 5-dehydro-4-deoxyglucarate dehydratase (B9KW45; by sequence model)
- Chelativorans sp. (strain BNC1): Meso_1947, Probable 5-dehydro-4-deoxyglucarate dehydratase (Q11GY5; by sequence model)
- Corynebacterium glutamicum (strain ATCC 13032 / DSM 20300 / JCM 1318 / BCRC 11384 / CCUG 27702 / LMG 3730 / NBRC 12168 / NCIMB 10025 / NRRL B-2784 / 534): Cgl0453, Probable 5-dehydro-4-deoxyglucarate dehydratase (Q8NT57; by sequence model)
- Corynebacterium glutamicum (strain R): cgR_0526, Probable 5-dehydro-4-deoxyglucarate dehydratase (A4QB97; by sequence model)
- Delftia acidovorans (strain DSM 14801 / SPH-1): Daci_0251, Probable 5-dehydro-4-deoxyglucarate dehydratase (A9BQU2; by sequence model)
- Ectopseudomonas mendocina (strain ymp) (Pseudomonas mendocina): Pmen_1215, Probable 5-dehydro-4-deoxyglucarate dehydratase (A4XRL4; by sequence model)
- Gillisella ampelina (strain ATCC BAA-846 / DSM 112012 / S4) (Agrobacterium vitis): Avi_5701, Probable 5-dehydro-4-deoxyglucarate dehydratase (B9K1N4; by sequence model)
- Leptothrix cholodnii (strain ATCC 51168 / LMG 8142 / SP-6) (Leptothrix discophora (strain SP-6)): Lcho_1117, Probable 5-dehydro-4-deoxyglucarate dehydratase (B1Y3Z2; by sequence model)
- Methylobacterium radiotolerans (strain ATCC 27329 / DSM 1819 / JCM 2831 / NBRC 15690 / NCIMB 10815 / 0-1): Mrad2831_5150, Probable 5-dehydro-4-deoxyglucarate dehydratase (B1LW44; by sequence model)
- Nocardia farcinica (strain IFM 10152): NFA_35040, Probable 5-dehydro-4-deoxyglucarate dehydratase (Q5YTY9; by sequence model)
- Oceanobacillus iheyensis (strain DSM 14371 / CIP 107618 / JCM 11309 / KCTC 3954 / HTE831): OB2841, Probable 5-dehydro-4-deoxyglucarate dehydratase (Q8EMK1; by sequence model)
- Paracidovorax citrulli (strain AAC00-1) (Acidovorax citrulli): Aave_2587, Probable 5-dehydro-4-deoxyglucarate dehydratase (A1TQC1; by sequence model)
- Polaromonas naphthalenivorans (strain CJ2): Pnap_1596, Probable 5-dehydro-4-deoxyglucarate dehydratase (A1VMN2; by sequence model)
- Pseudarthrobacter chlorophenolicus (strain ATCC 700700 / DSM 12829 / CIP 107037 / JCM 12360 / KCTC 9906 / NCIMB 13794 / A6) (Arthrobacter chlorophenolicus): Achl_0351, Probable 5-dehydro-4-deoxyglucarate dehydratase (B8H9W6; by sequence model)
- Pseudomonas entomophila (strain DSM 28517 / CCUG 61470 / CECT 7985 / L48): PSEEN2658, Probable 5-dehydro-4-deoxyglucarate dehydratase (Q1IA73; by sequence model)
- Pseudomonas fluorescens (strain Pf0-1): Pfl01_0827, Probable 5-dehydro-4-deoxyglucarate dehydratase (Q3KI36; by sequence model)
- Pseudomonas putida (Arthrobacter siderocapsulatus): 5-dehydro-4-deoxyglucarate dehydratase (P42233)
- Pseudomonas putida (strain ATCC 47054 / DSM 6125 / CFBP 8728 / NCIMB 11950 / KT2440): PP_3599, 5-dehydro-4-deoxyglucarate dehydratase (Q88GW8; by sequence model)
- Pseudomonas putida (strain ATCC 700007 / DSM 6899 / JCM 31910 / BCRC 17059 / LMG 24140 / F1): Pput_3098, Probable 5-dehydro-4-deoxyglucarate dehydratase (A5W516; by sequence model)
- Pseudomonas putida (strain GB-1): PputGB1_2317, Probable 5-dehydro-4-deoxyglucarate dehydratase (B0KPL8; by sequence model)
- Pseudomonas putida (strain W619): PputW619_2814, Probable 5-dehydro-4-deoxyglucarate dehydratase (B1J9C7; by sequence model)
- Pseudomonas savastanoi pv. phaseolicola (strain 1448A / Race 6) (Pseudomonas syringae pv. phaseolicola (strain 1448A / Race 6)): PSPPH_4252, Probable 5-dehydro-4-deoxyglucarate dehydratase (Q48E20; by sequence model)
- Pseudomonas syringae pv. syringae (strain B728a): Psyr_4227, Probable 5-dehydro-4-deoxyglucarate dehydratase (Q4ZNL5; by sequence model)
- Pseudomonas syringae pv. tomato (strain ATCC BAA-871 / DC3000): PSPTO_4549, Probable 5-dehydro-4-deoxyglucarate dehydratase (Q87WJ7; by sequence model)
- Ralstonia nicotianae (strain ATCC BAA-1114 / GMI1000) (Ralstonia solanacearum): RSp0826, Probable 5-dehydro-4-deoxyglucarate dehydratase (Q8XRK5; by sequence model)
- Ralstonia pickettii (strain 12J): Rpic_4452, Probable 5-dehydro-4-deoxyglucarate dehydratase (B2UIZ4; by sequence model)
- Rhizobium meliloti (strain 1021) (Ensifer meliloti) (Sinorhizobium meliloti): RA0787, Probable 5-dehydro-4-deoxyglucarate dehydratase (Q92YS6; by sequence model)
- Rhizobium rhizogenes (strain K84 / ATCC BAA-868) (Agrobacterium radiobacter): Arad_9704, Probable 5-dehydro-4-deoxyglucarate dehydratase (B9JLF7; by sequence model)
- Rhodococcus jostii (strain RHA1): RHA1_ro03304, Probable 5-dehydro-4-deoxyglucarate dehydratase (Q0SBH9; by sequence model)
- Rhodococcus opacus (strain B4): ROP_28690, Probable 5-dehydro-4-deoxyglucarate dehydratase (C1B5J0; by sequence model)
- Saccharopolyspora erythraea (strain ATCC 11635 / DSM 40517 / JCM 4748 / NBRC 13426 / NCIMB 8594 / NRRL 2338): SACE_0344, Probable 5-dehydro-4-deoxyglucarate dehydratase (A4F6L9; by sequence model)
- Streptomyces avermitilis (strain ATCC 31267 / DSM 46492 / JCM 5070 / NBRC 14893 / NCIMB 12804 / NRRL 8165 / MA-4680): SAV_6360, Probable 5-dehydro-4-deoxyglucarate dehydratase 1 (Q829P9); SAV_5580, Probable 5-dehydro-4-deoxyglucarate dehydratase 2 (Q82BX4)
- Streptomyces coelicolor (strain ATCC BAA-471 / A3(2) / M145): SCO2543, Probable 5-dehydro-4-deoxyglucarate dehydratase 2 (Q9RDE8); SCO1895, Probable 5-dehydro-4-deoxyglucarate dehydratase 1 (Q9X9X7)
- Streptomyces griseus subsp. griseus (strain JCM 4626 / CBS 651.72 / NBRC 13350 / KCC S-0626 / ISP 5235): SGR_5617, Probable 5-dehydro-4-deoxyglucarate dehydratase (B1W1P9; by sequence model)
- Variovorax paradoxus (strain S110): Vapar_1729, Probable 5-dehydro-4-deoxyglucarate dehydratase (C5CU29; by sequence model)
- Xanthobacter versatilis: Xaut_3371, Probable 5-dehydro-4-deoxyglucarate dehydratase (A7IKQ7; by sequence model)
- Xanthomonas campestris pv. campestris (strain 8004): XC_0954, Probable 5-dehydro-4-deoxyglucarate dehydratase (Q4UY45; by sequence model)
- Xanthomonas campestris pv. campestris (strain ATCC 33913 / DSM 3586 / NCPPB 528 / LMG 568 / P 25): XCC3245, Probable 5-dehydro-4-deoxyglucarate dehydratase (Q8P5U0; by sequence model)
- Xanthomonas campestris pv. campestris (strain B100): xcc-b100_0940, Probable 5-dehydro-4-deoxyglucarate dehydratase (B0RPA3; by sequence model)

Literature: PMID:18364348
